Curated lipid reactions of one Homo sapiens enzyme (SwissLipids):

1. 1 O2 + 1 all-trans-beta-carotene => 2 All-trans-retinal (RHEA:32888)

This is BCMO1 (Beta,beta-carotene 15,15'-dioxygenase, Q9HAY6), Homo sapiens.